MNXR117483: reaction in the MetaNetX namespace

Reaction: FADH2 (MNXM1105762) + 2 H(+) (MNXM1) + 2,5-Dichloro-p-benzoquinone (MNXM9774) = FAD (MNXM1364149) + 2,5-dichlorohydroquinone (MNXM2915)
Mass and charge balanced.
Compounds:
- FADH2 (MNXM1105762; chebi:58307), C27H33N9O15P2, charge -2, SMILES CC1=CC2=C(C=C1C)N(C[C@H](O)[C@H](O)[C@H](O)COP(=O)([O-])OP(=O)([O-])OC[C@H]1O[C@@H](N3C=NC4=C3N=CN=C4N)[C@H](O)[C@@H]1O)C1=C(N2)C(=O)NC(=O)N1
- H(+) (MNXM1; mnx:PROTON), H, charge 1, SMILES [H+]
- 2,5-Dichloro-p-benzoquinone (MNXM9774; keggC:C21104), C6H2Cl2O2, charge 0, SMILES O=C1C=C(Cl)C(=O)C=C1Cl
- FAD (MNXM1364149; chebi:57692), C27H33N9O15P2, charge 0, SMILES CC1=CC2=C(C=C1C)N(C[C@H](O)[C@H](O)[C@H](O)COP(=O)(O)OP(=O)(O)OC[C@H]1O[C@@H](N3C=NC4=C3N=CN=C4N)[C@H](O)[C@@H]1O)C1=NC(=O)NC(=O)C1=N2
- 2,5-dichlorohydroquinone (MNXM2915; chebi:27545), C6H4Cl2O2, charge 0, SMILES OC1=CC(Cl)=C(O)C=C1Cl
EC numbers: 1.3.8

The same reaction in each source database:
- MetaCyc RXN-12312: H+ + 2,5-dichloro-p-quinol + FAD => 2,5-dichloro-p-quinone + FADH2
